mir200c (ZFIN:ZDB-MIRNAG-080506-6)
Organism: Danio rerio
Type: Gene Ontology causal activity model

Annotated activities:
- mir200c acts causally upstream of or within nose development [genetic interaction: PMID 18184563]